Regulated operon: hmp
Species: Bacillus subtilis 168
Database: DBTBS 4.1

Genes
Genes Synonyms Direction Genome position Function COG ID
hmp ykiA + 1372792..1373991 COG1018C

Operon evidence: downstream gene is on the opposite strand
Reference: LaCelle M, et al. (1996)

Promoters

Binding factor Regulation Location Absolute position Binding seq.(cis-element) Experimental evidence
ResD Positive -79:-39 1372674..1372713 ATTGATAATTTTGTGACAACTTTATTAAAGATTCATTTTA LaCelle M, et al. (1996): DB
Nakano MM, et al. (2000): DP FT GS
Nakano MM, et al. (2001): RG
SigA Promoter -50:+11 1372703..1372763 GATTCATTTTAGATATATCTTTTATTCGTAAGATCATGTATTTTAAAGATATATTTTAAAT LaCelle M, et al. (1996): PE DP RG
Nakano MM, et al. (2006): PE
ArfM Positive ND ND ND Marino M, et al. (2001): RG DB
NsrR Negative ND ND ND Nakano MM, et al. (2006): RG

Terminator

Terminator sequence Absolute position Position from stop codon Free energy [kcal/mol] Downstream of
TGAAACTCTTCTCCTTTCAGAGAAGAGTTTTTTATTGAGATA
     >>>>>>>>      <<<<<<<<
1374006..1374027
15..36
-12.3
hmp
